# (GlcNAc)2 (Man)5
KEGG glycan G00315

Properties
Mass: 1235.1
Composition: (GlcNAc)2 (Man)5

Cross-references
CCSD
GlyTouCan: G03652TR
JCGGDB: JCGG-STR026769

References
Warren CD et al. The structures of oligosaccharides excreted by sheep with swainsonine toxicosis. J Biol Chem 263:15041-9 (1988) PMID:3139665
Fu D et al. A detailed structural characterization of ribonuclease B oligosaccharides by 1H NMR spectroscopy and mass spectrometry. Carbohydr Res 261:173-86 (1994) PMID:7954510
Weiskopf AS et al. Characterization of oligosaccharide composition and structure by quadrupole ion trap mass spectrometry. Rapid Commun Mass Spectrom 11:1493-504 (1997) PMID:9332019
Misaki R et al. Glycoproteins secreted from suspension-cultured tobacco BY2 cells have distinct glycan structures from intracellular glycoproteins. Biosci Biotechnol Biochem 65:2482-8 (2001) PMID:11791722
Cipollo JF et al. The fine structure of Caenorhabditis elegans N-glycans. J Biol Chem 277:49143-57 (2002) PMID:12361949
Olczak M and Watorek W. Processing of N-glycans of two yellow lupin phosphohydrolases during seed maturation and dormancy. Phytochemistry 61:645-55 (2002) PMID:12423885
Van Kuik JA et al. Primary structure of the neutral carbohydrate chains of hemocyanin from Panulirus interruptus. Eur J Biochem 159:297-301 (1986) PMID:3758065
Jung HI et al. Structural basis for the presence of a monoglucosylated oligosaccharide in mature glycoproteins. Biochem Biophys Res Commun 331:100-6 (2005) PMID:15845364
Nakabayashi S et al. The preparation of a partially protected heptasaccharide-asparagine intermediate for glycopeptide synthesis. Carbohydr Res 174:279-89 (1988) PMID:3378231
